Molecular signaling in cancer
Multifactorial Contribution of Notch Signaling in Head and Neck Squamous Cell Carcinoma. Cristina Porcheri, et al. Int J Mol Sci. 2019 Mar;20(6):1520. PMC6471940, F4

Molecular signaling in cancer. Crosstalk of Notch with other pathways influences cellular responses including cancer stem cell self-renewal, proliferation, angiogenesis, and EMT. Wnt signaling leads to β-catenin accumulation, which subsequently leads to an activation of Notch signaling and target gene transcription. Alternatively, aberrant Wnt signaling bypasses β-catenin, ultimately modulating Notch signaling. Inflammatory factors lead to an increase in NF-kB, which activates PI3K-Akt signaling which in turn triggers p53 ubiquitination and degradation. The expression of HES1 downregulates PTEN, leading to an increase in PI3K-Akt signaling, ultimately activating Notch signaling. Dotted lines indicate Notch pathway regulation. Black arrows illustrate activation of the pathway, T-arrows inhibition of the pathway.

Text mining of the figure suggests these Homo sapiens genes: CTNNB1, PTEN, HES1, MDM2
